Pathway figure: Lipoproteins and their three different metabolic pathways
Paper: The Lipoprotein Transport System in the Pathogenesis of Multiple Myeloma: Advances and Challenges. Vasileios Lazaris, et al. Front Oncol. 2021;11:638288. PMC8032975, F2
Text mining of the figure suggests these Homo sapiens genes: APOE, LPL, ATIC, APOC2, MTTP, LCAT, CETP, PLTP

Caption: Schematic representation of lipoproteins and their three different metabolic pathways. The schematic representation of the chylomicron pathway (in the upper-left purple frame) indicates their biosynthesis from the intestine and their clearance by the members of the low density lipoprotein (LDL) receptors. The schematic representation of the very low density lipoprotein (VLDL)/intermediate density lipoprotein (IDL)/LDL pathway (in the upper-right lighter purple frame) indicates the VLDL synthesis by the liver and finally the clearance of LDL by the LDL receptors. The schematic representation of the HDL pathway (in the lower-right blue frame) indicates the steps for the discoidal synthesis of high density lipoprotein (HDL), the mature spherical HDL, and finally their removal from the circulation by interacting with SR-BI receptor. Additional steps are also shown (dashed arrows) in which HDL exchanges lipids with chylomicrons, chylomicron remnants, and VLDL.
